RHEA:20597: cystine reductase

Enzyme classification: EC 1.8.1.6, cystine reductase
Equation: 2 L-cysteine + NAD(+) = L-cystine + NADH + H(+)
Left side:
- 2 x L-cysteine [L-cysteine zwitterion]: CHEBI:35235; formula C3H7NO2S, charge 0; SMILES [NH3+][C@@H](CS)C(=O)[O-]
- NAD(+) [NAD(1−)]: CHEBI:57540; formula C21H26N7O14P2, charge -1; SMILES NC(=O)c1ccc[n+]([C@@H]2O[C@H](COP(=O)([O-])OP(=O)([O-])OC[C@H]3O[C@@H](n4cnc5c(N)ncnc54)[C@H](O)[C@@H]3O)[C@@H](O)[C@H]2O)c1
Right side:
- L-cystine [L-cystine zwitterion]: CHEBI:35491; formula C6H12N2O4S2, charge 0; SMILES [NH3+][C@@H](CSSC[C@H]([NH3+])C(=O)[O-])C(=O)[O-]
- NADH [NADH(2−)]: CHEBI:57945; formula C21H27N7O14P2, charge -2; SMILES NC(=O)C1=CN([C@@H]2O[C@H](COP(=O)([O-])OP(=O)([O-])OC[C@H]3O[C@@H](n4cnc5c(N)ncnc54)[C@H](O)[C@@H]3O)[C@@H](O)[C@H]2O)C=CC1
- H(+) [hydron]: CHEBI:15378; formula H, charge 1; SMILES [H+]
Reaction SMILES (left to right): [NH3+][C@@H](CS)C(=O)[O-].[NH3+][C@@H](CS)C(=O)[O-].NC(=O)C1=CC=C[N+]([C@@H]2O[C@H](COP(=O)([O-])OP(=O)([O-])OC[C@H]3O[C@@H](N4C=NC5=C4N=CN=C5N)[C@H](O)[C@@H]3O)[C@@H](O)[C@H]2O)=C1>>[NH3+][C@@H](CSSC[C@H]([NH3+])C(=O)[O-])C(=O)[O-].NC(=O)C1=CN([C@@H]2O[C@H](COP(=O)([O-])OP(=O)([O-])OC[C@H]3O[C@@H](N4C=NC5=C4N=CN=C5N)[C@H](O)[C@@H]3O)[C@@H](O)[C@H]2O)C=CC1.[H+]
Status: approved, chemically balanced.
Gene Ontology function: GO:0050456 L-cystine reductase (NADH) activity
Cross-references: MetaCyc CYSTINE-REDUCTASE-NADH-RXN; KEGG R00892

Literature: PMID:13174550, PMID:5436160, PMID:211119
